L-selenocysteine zwitterion
Type: small molecule
Organism: Homo sapiens
Identifier: CHEBI:57843

Curated causal relations that act on it:
CTH (Cystathionine gamma-lyase) up-regulates the quantity of L-selenocysteine zwitterion (small molecule) by chemical modification.
  Evidence (PMID 19961860; Homo sapiens, kidney, liver, vascular cell): the role of CSE in this reaction pathway is to convert l-cystathionine into l-cysteine whilst generating α-ketobutyrate and ammonia (Fig. 1). The reaction proceeds via an α,γ-elimination mechanism where the C–γ–S bond of l-cystathionine is specifically cleaved to yield l-cysteine.12 Defects in this metabolic pathway are associated with cystathioninuria, l-cysteine deficiency and subsequent impairment of glutathione metabolism, as well as higher plasma homocysteine concentrations.13, 14, 15, 16, 17 Besides its role in the conversion of l-cystathionine into l-cysteine, studies have also shown that CSE can utilize l-cysteine as a substrate for producing H2S via an α,β-elimination reaction (Fig. 1).18, 19, 20 However, to date, no reports have clearly demonstrated the residues that affect CSE-mediated H2S production.

L-selenocystathionine zwitterion (small molecule) up-regulates the quantity of L-selenocysteine zwitterion (small molecule) as its precursor.
  Evidence (PMID 19961860; Homo sapiens, kidney, liver, vascular cell): the role of CSE in this reaction pathway is to convert l-cystathionine into l-cysteine whilst generating α-ketobutyrate and ammonia (Fig. 1). The reaction proceeds via an α,γ-elimination mechanism where the C–γ–S bond of l-cystathionine is specifically cleaved to yield l-cysteine.12 Defects in this metabolic pathway are associated with cystathioninuria, l-cysteine deficiency and subsequent impairment of glutathione metabolism, as well as higher plasma homocysteine concentrations.13, 14, 15, 16, 17 Besides its role in the conversion of l-cystathionine into l-cysteine, studies have also shown that CSE can utilize l-cysteine as a substrate for producing H2S via an α,β-elimination reaction (Fig. 1).18, 19, 20 However, to date, no reports have clearly demonstrated the residues that affect CSE-mediated H2S production.